Pathway: xylan degradation
Organism: Geobacillus stearothermophilus (Bacillus stearothermophilus)

Class: Glycan degradation

Member: Endo-1,4-beta-xylanase, UniProt P40943, EC 3.2.1.8
  Endohydrolysis of (1->4)-beta-D-xylosidic linkages in xylans.
  Location: Secreted
Member: Acetylxylan esterase, gene axe2, UniProt Q09LX1, EC 3.1.1.72
  Deacetylation of xylans and xylo-oligosaccharides. PMID:21994937
  Location: Cytoplasm
  Function: Acetylxylan esterase involved in the degradation of xylan, a major structural heterogeneous polysaccharide found in plant biomass representing the second most abundant polysaccharide in the biosphere, after cellulose. Cleaves acetyl side groups from the xylose backbone units of the hemicellulolytic polymer xylan and xylo-oligosaccharides. Hydrolyzes about 20%-30% of the available acetyl groups on fully acetylated birch wood xylan. Completely deacetylates xylobiose peracetate (fully acetylated), and is active on both the alpha- and beta-forms of the sugar. Also hydrolyzes fully acetylated methyl-beta-D-xylopyranoside and methyl-beta-D-glucopyranoside, and the synthetic substrates 2-naphthyl acetate, 4-nitrophenyl acetate, 4-methylumbelliferyl acetate, and phenyl acetate.
  Evidence for the pathway: experimental (PMID:21994937)
Member: Beta-xylosidase, gene xylA, UniProt P45702, EC 3.2.1.37
  Hydrolysis of (1->4)-beta-D-xylans, to remove successive D-xylose residues from the non-reducing termini.
Member: Beta-xylosidase, gene xylA, UniProt P45704, EC 3.2.1.37
  Hydrolysis of (1->4)-beta-D-xylans, to remove successive D-xylose residues from the non-reducing termini.
  Location: Secreted
Member: Endo-1,4-beta-xylanase, gene xynA, UniProt P45703, EC 3.2.1.8
  Endohydrolysis of (1->4)-beta-D-xylosidic linkages in xylans.
  Location: Cytoplasm
Member: Endo-1,4-beta-xylanase A, gene xynA, UniProt P45705, EC 3.2.1.8
  Endohydrolysis of (1->4)-beta-D-xylosidic linkages in xylans.
